AOX1 (Homo sapiens): relations recorded in Recon X
These relations were computed from reaction records, so a cited paper may support only one of the underlying steps.

AOX1 catalyses a step that follows the step catalysed by AACS [PMID 131802, 1810251, 7061426, 7150652, 8717435, 16906315]; ACSL1 [PMID 131802, 1810251, 7061426, 7150652, 8717435, 16906315]; ACSL3 [PMID 131802, 1810251, 7061426, 7150652, 8717435, 16906315]; ACSL4 [PMID 131802, 1810251, 7061426, 7150652, 8717435, 16906315]; ACSL5 [PMID 131802, 1810251, 7061426, 7150652, 8717435, 16906315]; ACSS1 [PMID 131802, 1810251, 7061426, 7150652, 8717435, 16906315]; ACSS2 [PMID 131802, 1810251, 7061426, 7150652, 8717435, 16906315]; ACSS3 [PMID 131802, 1810251, 7061426, 7150652, 8717435, 16906315]; AOC2 [PMID 8920635, 9653080, 11134050, 11306106, 14709625, 15035803]; AOC3 [PMID 8920635, 9653080, 11134050, 11306106, 14709625, 15035803]; ECHS1 [PMID 4452359, 6137188, 7567999, 7834997, 8962082, 11750882]; MAOA [PMID 8920635, 9653080, 11134050, 11306106, 11812236, 14709625 and 1 more]; MAOB [PMID 8920635, 9653080, 11134050, 11306106, 14709625, 15035803 and 1 more]; NME1 [PMID 131802, 1810251]; NME2 [PMID 131802, 1810251]; NME3 [PMID 131802, 1810251]; NME6 [PMID 131802, 1810251]; PDXP [PMID 6380540, 14522954]; SLC27A2 [PMID 131802, 1810251, 7061426, 7150652, 8717435, 16906315]; TUBA8 [PMID 4452359, 6137188, 7567999, 7834997, 8962082, 11750882].
AOX1 catalyses a step that precedes the step catalysed by AACS [PMID 131802, 1810251, 7061426, 7150652, 8717435, 16906315]; ABTB2 [PMID 1657986, 6380540, 11306106, 12054464]; ACSL1 [PMID 131802, 1810251, 7061426, 7150652, 8717435, 16906315]; ACSL3 [PMID 131802, 1810251, 7061426, 7150652, 8717435, 16906315]; ACSL4 [PMID 131802, 1810251, 7061426, 7150652, 8717435, 16906315]; ACSL5 [PMID 131802, 1810251, 7061426, 7150652, 8717435, 16906315]; ACSS1 [PMID 131802, 1810251, 7061426, 7150652, 8717435, 16906315]; ACSS2 [PMID 131802, 1810251, 7061426, 7150652, 8717435, 16906315]; ACSS3 [PMID 131802, 1810251, 7061426, 7150652, 8717435, 16906315]; ASMT [PMID 7989373, 8397829, 8574683, 11306106]; CAT [PMID 43154, 1657986, 6380540, 10666617, 11050152, 11306106 and 3 more]; DHFR [PMID 6380540, 11306106, 11569919, 16143537]; ECHS1 [PMID 4452359, 6137188, 7567999, 7834997, 8962082, 11750882]; EPX [PMID 43154, 6380540, 10464338, 11050152, 11306106, 14709625]; GPX2 [PMID 43154, 807573, 3457020, 6380540, 8428933, 11050152 and 10 more]; GPX4 [PMID 6380540, 11306106, 15802613, 17015272, 17015273]; HMGCS1 [PMID 1643670, 6380540, 8343533, 11306106, 16087479, 16756494 and 1 more]; HMGCS2 [PMID 1643670, 6380540, 8343533, 11306106, 16087479, 16756494 and 1 more]; ITPA [PMID 131802, 1810251, 11278832]; NME1 [PMID 131802, 1810251]; NME2 [PMID 131802, 1810251]; NME3 [PMID 131802, 1810251]; NME6 [PMID 131802, 1810251]; PNPO [PMID 6380540, 11306106, 15182361]; PRDX6 [PMID 807573, 3457020, 6380540, 8428933, 9164836, 9665099 and 9 more].
AOX1 catalyses a step that precedes the step catalysed by SLC27A2 [PMID 131802, 1810251, 7061426, 7150652, 8717435, 16906315]; TUBA8 [PMID 4452359, 6137188, 7567999, 7834997, 8962082, 11750882].
AOX1 controls consumption of (5-hydroxyindol-3-yl)acetaldehyde [PMID 11306106]; (R)-3-hydroxydecanoyl-ACP [PMID 4452359, 6137188, 7567999, 7834997, 8962082, 11750882]; 3-Oxodecanoyl-[acp] [PMID 4452359, 6137188, 7567999, 7834997, 8962082, 11750882]; D-tagatofuranose 1,6-bisphosphate(4-) [PMID 131802, 1810251]; D-tagatofuranose 6-phosphate(2-) [PMID 131802, 1810251]; IDP(3-) [PMID 131802, 1810251]; ITP(3-) [PMID 131802, 1810251]; pyridoxal [PMID 6380540, 22279051].
AOX1 controls production of (5-hydroxyindol-3-yl)acetic acid [PMID 11306106]; (R)-3-hydroxydecanoyl-ACP [PMID 4452359, 6137188, 7567999, 7834997, 8962082, 11750882]; 3-Oxodecanoyl-[acp] [PMID 4452359, 6137188, 7567999, 7834997, 8962082, 11750882]; 4-pyridoxate [PMID 6380540]; D-tagatofuranose 1,6-bisphosphate(4-) [PMID 131802, 1810251]; D-tagatofuranose 6-phosphate(2-) [PMID 131802, 1810251]; IDP(3-) [PMID 131802, 1810251]; ITP(3-) [PMID 131802, 1810251]; hydrogen peroxide [PMID 43154, 6380540, 11050152, 11306106, 14709625, 22279051].